2-(4-morpholinyl)-8-phenyl-4H-1-benzopyran-4-one (part 1 of 3)
Rattus norvegicus, Comparative Toxicogenomics Database, MeSH C085911

2-(4-morpholinyl)-8-phenyl-4H-1-benzopyran-4-one results in increased expression of mRNA:
- Ahr, Gstm1, Gstp1 (PMID 22406437)
- Foxo3, Nppa, Pten (PMID 32370496)
- Gpx1, Slc5a5 (PMID 38013145)
- Cyp2e1 (PMID 11306697)
- Pparg (PMID 17372590)
- Sod2 (PMID 20596034)

2-(4-morpholinyl)-8-phenyl-4H-1-benzopyran-4-one results in increased expression of protein:
- Ahr, Gstp1, Nfe2l2 (PMID 22406437)
- Bbc3 (PMID 24567336)
- Phb1 (PMID 23254195)
- Pparg (PMID 17372590)
- Ppid (PMID 34455488)
- Tgfb1 (PMID 30611790)

2-(4-morpholinyl)-8-phenyl-4H-1-benzopyran-4-one results in decreased expression of protein:
- ABCB1, Abcc1 (PMID 27888070)
- Nfe2l2, Nqo1 (PMID 29353218)

2-(4-morpholinyl)-8-phenyl-4H-1-benzopyran-4-one results in decreased phosphorylation of protein:
- Akt1 (PMID 17922026)
- Akt1s1 (PMID 17457363)
- Gsk3b (PMID 34283317)
- Irs1 (PMID 34455488)

2-(4-morpholinyl)-8-phenyl-4H-1-benzopyran-4-one results in decreased activity of protein:
- Nfe2l2 (PMID 18815141)
- Ngf (PMID 21975456)
- Slc1a1 (PMID 23602688)

2-(4-morpholinyl)-8-phenyl-4H-1-benzopyran-4-one results in decreased expression of mRNA:
- Ahr, Gstp1 (PMID 22406437)

2-(4-morpholinyl)-8-phenyl-4H-1-benzopyran-4-one results in increased phosphorylation of protein:
- Bcl2 (PMID 16018989)
- Stat3 (PMID 34455488)

2-(4-morpholinyl)-8-phenyl-4H-1-benzopyran-4-one results in increased activity of protein:
- Casp3 (PMID 16018989)
- Casp7 (PMID 16487511)

2-(4-morpholinyl)-8-phenyl-4H-1-benzopyran-4-one results in decreased expression of protein modified form:
- Ctnnb1 (PMID 34283317)

2-(4-morpholinyl)-8-phenyl-4H-1-benzopyran-4-one results in increased cleavage of protein:
- Map1lc3b (PMID 30611790)

Interactions in context:
- 2-(4-morpholinyl)-8-phenyl-4H-1-benzopyran-4-one inhibits the reaction [[Carbon Monoxide results in increased expression of ADIPOQ protein] which results in increased phosphorylation of AKT1 protein] (PMID 19356108)
- 2-(4-morpholinyl)-8-phenyl-4H-1-benzopyran-4-one inhibits the reaction [[Carbon Monoxide results in increased expression of ADIPOQ protein] which results in increased phosphorylation of NOS3 protein] (PMID 19356108)
- 2-(4-morpholinyl)-8-phenyl-4H-1-benzopyran-4-one inhibits the reaction [[cirazoline results in increased activity of ADRA1A protein] which results in increased transport of Glucose] (PMID 15550506)
- 2-(4-morpholinyl)-8-phenyl-4H-1-benzopyran-4-one inhibits the reaction [Vitamin A results in increased expression of AGER protein] (PMID 21807062)
- 2-(4-morpholinyl)-8-phenyl-4H-1-benzopyran-4-one inhibits the reaction [AGT protein inhibits the reaction [Glycochenodeoxycholic Acid results in increased activity of CASP3 protein]] (PMID 23300732)
- 2-(4-morpholinyl)-8-phenyl-4H-1-benzopyran-4-one inhibits the reaction [AGT protein results in increased cleavage of SREBF1 protein] (PMID 25398788)
- 2-(4-morpholinyl)-8-phenyl-4H-1-benzopyran-4-one inhibits the reaction [AGT protein results in increased expression of POSTN mRNA] (PMID 15121739, 16325820)
- 2-(4-morpholinyl)-8-phenyl-4H-1-benzopyran-4-one inhibits the reaction [Curcumin results in increased expression of AKR1B1 mRNA] (PMID 17640564)
- [2-(4-morpholinyl)-8-phenyl-4H-1-benzopyran-4-one co-treated with lipopolysaccharide, Escherichia coli O111 B4] results in decreased phosphorylation of AKT1 protein (PMID 31743544)
- [2-(4-morpholinyl)-8-phenyl-4H-1-benzopyran-4-one co-treated with Tretinoin] results in decreased phosphorylation of AKT1 protein (PMID 25203460)
- 2-(4-morpholinyl)-8-phenyl-4H-1-benzopyran-4-one inhibits the reaction [[5-aminoisoquinolinone co-treated with Hydrogen Peroxide] results in increased phosphorylation of AKT1 protein] (PMID 23352507)
- 2-(4-morpholinyl)-8-phenyl-4H-1-benzopyran-4-one inhibits the reaction [Cadmium Chloride results in increased phosphorylation of AKT1 protein] (PMID 19233221)
- 2-(4-morpholinyl)-8-phenyl-4H-1-benzopyran-4-one inhibits the reaction [Cadmium results in increased phosphorylation of AKT1 protein] (PMID 27658547)
- 2-(4-morpholinyl)-8-phenyl-4H-1-benzopyran-4-one inhibits the reaction [[Capsaicin co-treated with Oxygen deficiency co-treated with Oxygen] results in increased phosphorylation of AKT1 protein] (PMID 19011674)
- 2-(4-morpholinyl)-8-phenyl-4H-1-benzopyran-4-one inhibits the reaction [Carnitine results in increased phosphorylation of AKT1 protein] (PMID 29186614)
- 2-(4-morpholinyl)-8-phenyl-4H-1-benzopyran-4-one inhibits the reaction [Cilomilast promotes the reaction [Nitroprusside results in increased phosphorylation of AKT1 protein]] (PMID 18276108)
- 2-(4-morpholinyl)-8-phenyl-4H-1-benzopyran-4-one inhibits the reaction [deuterohemin-alanyl-histidyl-threonyl-valyl-glutamyl-lysine inhibits the reaction [Glucose results in decreased phosphorylation of AKT1 protein]] (PMID 24946264)
- 2-(4-morpholinyl)-8-phenyl-4H-1-benzopyran-4-one inhibits the reaction [deuterohemin-alanyl-histidyl-threonyl-valyl-glutamyl-lysine results in increased phosphorylation of AKT1 protein] (PMID 24946264)
- 2-(4-morpholinyl)-8-phenyl-4H-1-benzopyran-4-one inhibits the reaction [diallyl trisulfide inhibits the reaction [Glucose results in decreased phosphorylation of AKT1 protein]] (PMID 23453443)
- 2-(4-morpholinyl)-8-phenyl-4H-1-benzopyran-4-one inhibits the reaction [Doxepin inhibits the reaction [lipopolysaccharide, Escherichia coli O111 B4 results in decreased phosphorylation of AKT1 protein]] (PMID 31743544)
- 2-(4-morpholinyl)-8-phenyl-4H-1-benzopyran-4-one inhibits the reaction [Ecdysterone promotes the reaction [1-Methyl-4-phenylpyridinium results in increased activity of AKT1 protein]] (PMID 26048653)
- 2-(4-morpholinyl)-8-phenyl-4H-1-benzopyran-4-one inhibits the reaction [Epirubicin results in increased phosphorylation of AKT1 protein] (PMID 29505745)
- 2-(4-morpholinyl)-8-phenyl-4H-1-benzopyran-4-one inhibits the reaction [ferrous sulfate results in increased phosphorylation of AKT1 protein] (PMID 17172471)
- 2-(4-morpholinyl)-8-phenyl-4H-1-benzopyran-4-one inhibits the reaction [ginsenoside Rg1 inhibits the reaction [Lipopolysaccharides results in decreased phosphorylation of AKT1 protein]] (PMID 34859534)
- 2-(4-morpholinyl)-8-phenyl-4H-1-benzopyran-4-one inhibits the reaction [ginsenoside Rg2 inhibits the reaction [APP protein modified form results in decreased phosphorylation of AKT1 protein]] (PMID 28756148)
- 2-(4-morpholinyl)-8-phenyl-4H-1-benzopyran-4-one inhibits the reaction [ginsenoside Rh4 inhibits the reaction [Alloxan results in decreased phosphorylation of AKT1 protein]] (PMID 33359794)
- 2-(4-morpholinyl)-8-phenyl-4H-1-benzopyran-4-one inhibits the reaction [Glucose results in increased phosphorylation of AKT1 protein] (PMID 23159718)
- 2-(4-morpholinyl)-8-phenyl-4H-1-benzopyran-4-one inhibits the reaction [GRN protein results in increased phosphorylation of AKT1 protein] (PMID 21820214)
- 2-(4-morpholinyl)-8-phenyl-4H-1-benzopyran-4-one inhibits the reaction [IGF1 protein inhibits the reaction [Isoflurane results in decreased phosphorylation of AKT1 protein]] (PMID 25597859)
- 2-(4-morpholinyl)-8-phenyl-4H-1-benzopyran-4-one inhibits the reaction [IGF1 protein results in increased phosphorylation of AKT1 protein] (PMID 18388193)
- 2-(4-morpholinyl)-8-phenyl-4H-1-benzopyran-4-one inhibits the reaction [INS1 protein results in increased phosphorylation of AKT1 protein] (PMID 11306697, 17962351)
- 2-(4-morpholinyl)-8-phenyl-4H-1-benzopyran-4-one inhibits the reaction [Iron results in increased phosphorylation of AKT1 protein] (PMID 17172471)
- 2-(4-morpholinyl)-8-phenyl-4H-1-benzopyran-4-one inhibits the reaction [Isoproterenol results in increased phosphorylation of AKT1 protein] (PMID 17623046)
- 2-(4-morpholinyl)-8-phenyl-4H-1-benzopyran-4-one inhibits the reaction [LHCGR protein results in increased phosphorylation of AKT1 protein] (PMID 20610540)
- 2-(4-morpholinyl)-8-phenyl-4H-1-benzopyran-4-one inhibits the reaction [Mevinphos results in increased activity of and results in increased phosphorylation of AKT1 protein] (PMID 24462917)
- 2-(4-morpholinyl)-8-phenyl-4H-1-benzopyran-4-one inhibits the reaction [MT2A protein inhibits the reaction [Tunicamycin results in decreased phosphorylation of AKT1 protein]] (PMID 24680926)
- 2-(4-morpholinyl)-8-phenyl-4H-1-benzopyran-4-one inhibits the reaction [N(6)-cyclopentyladenosine results in increased phosphorylation of AKT1 protein] (PMID 35901927)
- 2-(4-morpholinyl)-8-phenyl-4H-1-benzopyran-4-one inhibits the reaction [naringin results in increased phosphorylation of AKT1 protein] (PMID 25773745, 29510123)
- 2-(4-morpholinyl)-8-phenyl-4H-1-benzopyran-4-one inhibits the reaction [NGF protein results in increased phosphorylation of AKT1 protein] (PMID 17324588)
- 2-(4-morpholinyl)-8-phenyl-4H-1-benzopyran-4-one inhibits the reaction [Oxygen deficiency results in increased phosphorylation of AKT1 protein] (PMID 36940862)
- 2-(4-morpholinyl)-8-phenyl-4H-1-benzopyran-4-one inhibits the reaction [[PDGFB protein binds to PDGFB protein] which results in increased phosphorylation of AKT1 protein] (PMID 23958495)
- 2-(4-morpholinyl)-8-phenyl-4H-1-benzopyran-4-one inhibits the reaction [peiminine inhibits the reaction [Particulate Matter results in decreased phosphorylation of AKT1 protein]] (PMID 36898572)
- 2-(4-morpholinyl)-8-phenyl-4H-1-benzopyran-4-one inhibits the reaction [Quercetin inhibits the reaction [[Dithionite co-treated with Glucose deficiency] results in decreased phosphorylation of AKT1 protein]] (PMID 21803128)
- 2-(4-morpholinyl)-8-phenyl-4H-1-benzopyran-4-one inhibits the reaction [Resveratrol inhibits the reaction [Glucose results in decreased phosphorylation of AKT1 protein]] (PMID 25471227)
- 2-(4-morpholinyl)-8-phenyl-4H-1-benzopyran-4-one inhibits the reaction [Resveratrol results in increased phosphorylation of AKT1 protein] (PMID 17346750)
- 2-(4-morpholinyl)-8-phenyl-4H-1-benzopyran-4-one inhibits the reaction [rhodioloside inhibits the reaction [Colistin results in decreased phosphorylation of AKT1 protein]] (PMID 28465020)
- 2-(4-morpholinyl)-8-phenyl-4H-1-benzopyran-4-one inhibits the reaction [Roflumilast promotes the reaction [Nitroprusside results in increased phosphorylation of AKT1 protein]] (PMID 18276108)
- 2-(4-morpholinyl)-8-phenyl-4H-1-benzopyran-4-one inhibits the reaction [Rolipram promotes the reaction [Nitroprusside results in increased phosphorylation of AKT1 protein]] (PMID 18276108)
- 2-(4-morpholinyl)-8-phenyl-4H-1-benzopyran-4-one inhibits the reaction [salvianolic acid B results in increased phosphorylation of AKT1 protein] (PMID 22545124)
- 2-(4-morpholinyl)-8-phenyl-4H-1-benzopyran-4-one inhibits the reaction [[Selegiline co-treated with 1-Methyl-4-phenylpyridinium] results in increased phosphorylation of AKT1 protein] (PMID 22019741)
- 2-(4-morpholinyl)-8-phenyl-4H-1-benzopyran-4-one inhibits the reaction [Sevoflurane results in increased phosphorylation of AKT1 protein] (PMID 19881297)
- 2-(4-morpholinyl)-8-phenyl-4H-1-benzopyran-4-one inhibits the reaction [Smoke analog results in increased phosphorylation of AKT1 protein] (PMID 19299917)
- 2-(4-morpholinyl)-8-phenyl-4H-1-benzopyran-4-one inhibits the reaction [Thapsigargin results in increased phosphorylation of AKT1 protein] (PMID 25398788)
- 2-(4-morpholinyl)-8-phenyl-4H-1-benzopyran-4-one inhibits the reaction [Triiodothyronine results in increased phosphorylation of AKT1 protein] (PMID 18096819)
- 2-(4-morpholinyl)-8-phenyl-4H-1-benzopyran-4-one inhibits the reaction [Tunicamycin results in increased phosphorylation of AKT1 protein] (PMID 25398788)
- 2-(4-morpholinyl)-8-phenyl-4H-1-benzopyran-4-one inhibits the reaction [Vitamin A results in increased phosphorylation of AKT1 protein] (PMID 21807062)
- 2-(4-morpholinyl)-8-phenyl-4H-1-benzopyran-4-one inhibits the reaction [wendan inhibits the reaction [Doxorubicin results in decreased phosphorylation of AKT1 protein]] (PMID 37217155)
- 2-(4-morpholinyl)-8-phenyl-4H-1-benzopyran-4-one promotes the reaction [APP protein modified form results in decreased phosphorylation of AKT1 protein] (PMID 28756148)
- 2-(4-morpholinyl)-8-phenyl-4H-1-benzopyran-4-one promotes the reaction [[Dithionite co-treated with Glucose deficiency] results in decreased phosphorylation of AKT1 protein] (PMID 21803128)
- 2-(4-morpholinyl)-8-phenyl-4H-1-benzopyran-4-one promotes the reaction [Tunicamycin results in decreased phosphorylation of AKT1 protein] (PMID 24680926)
- 2-(4-morpholinyl)-8-phenyl-4H-1-benzopyran-4-one results in decreased phosphorylation of and results in decreased activity of AKT1 protein (PMID 16018989)
- [kaempferol co-treated with 2-(4-morpholinyl)-8-phenyl-4H-1-benzopyran-4-one] inhibits the reaction [Oxygen deficiency results in increased phosphorylation of AKT1 protein] (PMID 36940862)
- 2-(4-morpholinyl)-8-phenyl-4H-1-benzopyran-4-one inhibits the reaction [coenzyme Q10 results in decreased susceptibility to APP protein] (PMID 22186599)
- 2-(4-morpholinyl)-8-phenyl-4H-1-benzopyran-4-one inhibits the reaction [ginsenoside Rg2 inhibits the reaction [APP protein modified form results in increased activity of CASP3 protein]] (PMID 28756148)
- 2-(4-morpholinyl)-8-phenyl-4H-1-benzopyran-4-one inhibits the reaction [Lovastatin results in increased secretion of APP protein modified form] (PMID 19741129)
- 2-(4-morpholinyl)-8-phenyl-4H-1-benzopyran-4-one promotes the reaction [APP protein modified form results in increased activity of CASP3 protein] (PMID 28756148)
- 2-(4-morpholinyl)-8-phenyl-4H-1-benzopyran-4-one inhibits the reaction [Resveratrol inhibits the reaction [Cadmium Chloride results in increased expression of ATF6 protein]] (PMID 31433112)
- 2-(4-morpholinyl)-8-phenyl-4H-1-benzopyran-4-one inhibits the reaction [2-chloro-N(6)cyclopentyladenosine results in increased phosphorylation of BAD protein] (PMID 17293559)
- 2-(4-morpholinyl)-8-phenyl-4H-1-benzopyran-4-one inhibits the reaction [ginsenoside Rg1 inhibits the reaction [Rotenone results in increased phosphorylation of BAD protein]] (PMID 17123556)
- 2-(4-morpholinyl)-8-phenyl-4H-1-benzopyran-4-one inhibits the reaction [LY 379268 results in increased phosphorylation of BAD protein] (PMID 17293559)
- 2-(4-morpholinyl)-8-phenyl-4H-1-benzopyran-4-one inhibits the reaction [Carnitine results in decreased expression of BAX protein] (PMID 29186614)
- 2-(4-morpholinyl)-8-phenyl-4H-1-benzopyran-4-one inhibits the reaction [ginsenoside Rg1 inhibits the reaction [Lipopolysaccharides results in increased expression of BAX protein]] (PMID 34859534)
- 2-(4-morpholinyl)-8-phenyl-4H-1-benzopyran-4-one inhibits the reaction [[Polyribonucleotides results in decreased expression of MIR141 mRNA] inhibits the reaction [Palmitic Acid results in increased expression of BAX protein]] (PMID 34897970)
- 2-(4-morpholinyl)-8-phenyl-4H-1-benzopyran-4-one inhibits the reaction [Resveratrol inhibits the reaction [Cadmium Chloride results in increased expression of BAX protein]] (PMID 31433112)
- 2-(4-morpholinyl)-8-phenyl-4H-1-benzopyran-4-one inhibits the reaction [rhodioloside inhibits the reaction [Colistin results in increased expression of BAX protein]] (PMID 28465020)
- 2-(4-morpholinyl)-8-phenyl-4H-1-benzopyran-4-one inhibits the reaction [salvianolic acid B inhibits the reaction [Arsenic Trioxide results in increased expression of BAX protein]] (PMID 23201927)
- 2-(4-morpholinyl)-8-phenyl-4H-1-benzopyran-4-one inhibits the reaction [5-aminoisoquinolinone inhibits the reaction [Hydrogen Peroxide results in decreased expression of BCL2 protein]] (PMID 23352507)
- 2-(4-morpholinyl)-8-phenyl-4H-1-benzopyran-4-one inhibits the reaction [Cadmium results in decreased expression of BCL2 protein] (PMID 25955216)
- 2-(4-morpholinyl)-8-phenyl-4H-1-benzopyran-4-one inhibits the reaction [Carnitine results in increased phosphorylation of BCL2 protein] (PMID 29186614)
- 2-(4-morpholinyl)-8-phenyl-4H-1-benzopyran-4-one inhibits the reaction [ginsenoside Rg1 inhibits the reaction [Lipopolysaccharides results in decreased expression of BCL2 protein]] (PMID 34859534)
- 2-(4-morpholinyl)-8-phenyl-4H-1-benzopyran-4-one inhibits the reaction [N(6)-cyclopentyladenosine results in increased expression of BCL2 protein] (PMID 35901927)
- 2-(4-morpholinyl)-8-phenyl-4H-1-benzopyran-4-one inhibits the reaction [[Polyribonucleotides results in decreased expression of MIR141 mRNA] inhibits the reaction [Palmitic Acid results in decreased expression of BCL2 protein]] (PMID 34897970)
- 2-(4-morpholinyl)-8-phenyl-4H-1-benzopyran-4-one inhibits the reaction [Quercetin inhibits the reaction [[Dithionite co-treated with Glucose deficiency] results in decreased expression of BCL2 protein]] (PMID 21803128)
- 2-(4-morpholinyl)-8-phenyl-4H-1-benzopyran-4-one inhibits the reaction [Resveratrol inhibits the reaction [Cadmium Chloride results in decreased expression of BCL2 protein]] (PMID 31433112)
- 2-(4-morpholinyl)-8-phenyl-4H-1-benzopyran-4-one inhibits the reaction [rhodioloside inhibits the reaction [Colistin results in decreased expression of BCL2 protein]] (PMID 28465020)
- 2-(4-morpholinyl)-8-phenyl-4H-1-benzopyran-4-one inhibits the reaction [salvianolic acid B inhibits the reaction [Arsenic Trioxide results in decreased expression of BCL2 protein]] (PMID 23201927)
- 2-(4-morpholinyl)-8-phenyl-4H-1-benzopyran-4-one inhibits the reaction [sodium bisulfide results in increased expression of BCL2 protein] (PMID 21800153)
- 2-(4-morpholinyl)-8-phenyl-4H-1-benzopyran-4-one promotes the reaction [[Dithionite co-treated with Glucose deficiency] results in decreased expression of BCL2 protein] (PMID 21803128)
- 2-(4-morpholinyl)-8-phenyl-4H-1-benzopyran-4-one inhibits the reaction [2-chloro-N(6)cyclopentyladenosine results in increased expression of BCL2L1 protein] (PMID 17293559)
- 2-(4-morpholinyl)-8-phenyl-4H-1-benzopyran-4-one inhibits the reaction [LY 379268 results in increased expression of BCL2L1 protein] (PMID 17293559)
- 2-(4-morpholinyl)-8-phenyl-4H-1-benzopyran-4-one inhibits the reaction [N(6)-cyclopentyladenosine results in increased expression of BCL2L1 protein] (PMID 35901927)
- 2-(4-morpholinyl)-8-phenyl-4H-1-benzopyran-4-one inhibits the reaction [salvianolic acid B inhibits the reaction [Arsenic Trioxide results in decreased expression of BCL2L1 protein]] (PMID 23201927)
- 2-(4-morpholinyl)-8-phenyl-4H-1-benzopyran-4-one inhibits the reaction [Resveratrol inhibits the reaction [Glucose results in increased expression of BCL2L11 protein]] (PMID 25471227)
- 2-(4-morpholinyl)-8-phenyl-4H-1-benzopyran-4-one inhibits the reaction [[alpha-Amino-3-hydroxy-5-methyl-4-isoxazolepropionic Acid co-treated with aniracetam] results in increased expression of BDNF mRNA] (PMID 15287886)
- 2-(4-morpholinyl)-8-phenyl-4H-1-benzopyran-4-one inhibits the reaction [[alpha-Amino-3-hydroxy-5-methyl-4-isoxazolepropionic Acid co-treated with aniracetam] results in increased secretion of BDNF protein] (PMID 15287886)
- 2-(4-morpholinyl)-8-phenyl-4H-1-benzopyran-4-one inhibits the reaction [Cadmium results in increased expression of BECN1 protein] (PMID 25955216)
- 2-(4-morpholinyl)-8-phenyl-4H-1-benzopyran-4-one inhibits the reaction [Cisplatin results in increased expression of BIRC5 mRNA] (PMID 20514400)
- 2-(4-morpholinyl)-8-phenyl-4H-1-benzopyran-4-one inhibits the reaction [BTC protein results in increased expression of CCND1 protein] (PMID 19105244)
- 2-(4-morpholinyl)-8-phenyl-4H-1-benzopyran-4-one inhibits the reaction [peiminine inhibits the reaction [Particulate Matter results in increased cleavage of CASP1 protein]] (PMID 36898572)
- 2-(4-morpholinyl)-8-phenyl-4H-1-benzopyran-4-one inhibits the reaction [NRG1 protein inhibits the reaction [Doxorubicin results in increased activity of CASP10 protein]] (PMID 19801490)
- 2-(4-morpholinyl)-8-phenyl-4H-1-benzopyran-4-one inhibits the reaction [NRG1 protein inhibits the reaction [Doxorubicin results in increased activity of CASP2 protein]] (PMID 19801490)
- 2-(4-morpholinyl)-8-phenyl-4H-1-benzopyran-4-one affects the reaction [[gastrodin co-treated with rhyncophylline] affects the reaction [1-Methyl-4-phenylpyridinium affects the expression of CASP3 mRNA]] (PMID 33645131)
- 2-(4-morpholinyl)-8-phenyl-4H-1-benzopyran-4-one inhibits the reaction [2-chloro-N(6)cyclopentyladenosine inhibits the reaction [[Oxygen deficiency co-treated with Glucose deficiency] results in increased activity of CASP3 protein]] (PMID 17293559)
- 2-(4-morpholinyl)-8-phenyl-4H-1-benzopyran-4-one inhibits the reaction [5-aminoisoquinolinone inhibits the reaction [Hydrogen Peroxide results in increased cleavage of CASP3 protein]] (PMID 23352507)
- 2-(4-morpholinyl)-8-phenyl-4H-1-benzopyran-4-one inhibits the reaction [dan-shen root extract inhibits the reaction [IGF2 protein mutant form results in increased cleavage of and results in increased activity of CASP3 protein]] (PMID 23419388)
- 2-(4-morpholinyl)-8-phenyl-4H-1-benzopyran-4-one inhibits the reaction [ginsenoside Rg1 inhibits the reaction [Lipopolysaccharides results in increased cleavage of CASP3 protein]] (PMID 34859534)
- 2-(4-morpholinyl)-8-phenyl-4H-1-benzopyran-4-one inhibits the reaction [LY 379268 inhibits the reaction [[Oxygen deficiency co-treated with Glucose deficiency] results in increased activity of CASP3 protein]] (PMID 17293559)
- 2-(4-morpholinyl)-8-phenyl-4H-1-benzopyran-4-one inhibits the reaction [morroniside inhibits the reaction [Hydrogen Peroxide results in increased activity of CASP3 protein]] (PMID 32954801)
- 2-(4-morpholinyl)-8-phenyl-4H-1-benzopyran-4-one inhibits the reaction [naringin inhibits the reaction [[Oxygen deficiency co-treated with Oxygen] results in increased cleavage of and results in increased activity of CASP3 protein]] (PMID 25773745)
- 2-(4-morpholinyl)-8-phenyl-4H-1-benzopyran-4-one inhibits the reaction [NRG1 protein inhibits the reaction [Doxorubicin results in increased activity of CASP3 protein]] (PMID 19801490)
- 2-(4-morpholinyl)-8-phenyl-4H-1-benzopyran-4-one inhibits the reaction [[Polyribonucleotides results in decreased expression of MIR141 mRNA] inhibits the reaction [Palmitic Acid results in increased expression of CASP3 protein modified form]] (PMID 34897970)
- 2-(4-morpholinyl)-8-phenyl-4H-1-benzopyran-4-one inhibits the reaction [Quercetin inhibits the reaction [Hydrogen Peroxide results in increased activity of CASP3 protein]] (PMID 17045724)
- 2-(4-morpholinyl)-8-phenyl-4H-1-benzopyran-4-one inhibits the reaction [Resveratrol inhibits the reaction [Cadmium Chloride results in increased cleavage of CASP3 protein]] (PMID 31433112)
- 2-(4-morpholinyl)-8-phenyl-4H-1-benzopyran-4-one inhibits the reaction [Resveratrol results in decreased expression of CASP3 protein modified form] (PMID 24602480)
- 2-(4-morpholinyl)-8-phenyl-4H-1-benzopyran-4-one inhibits the reaction [rhodioloside inhibits the reaction [Colistin results in increased activity of and results in increased cleavage of CASP3 protein]] (PMID 28465020)
- 2-(4-morpholinyl)-8-phenyl-4H-1-benzopyran-4-one inhibits the reaction [salvianolic acid B inhibits the reaction [Arsenic Trioxide results in increased activity of CASP3 protein]] (PMID 23201927)
- 2-(4-morpholinyl)-8-phenyl-4H-1-benzopyran-4-one inhibits the reaction [soybean oil, phospholipid emulsion inhibits the reaction [Amlodipine results in increased cleavage of CASP3 protein]] (PMID 33030052)
- 2-(4-morpholinyl)-8-phenyl-4H-1-benzopyran-4-one inhibits the reaction [trigonelline inhibits the reaction [[Oxygen deficiency co-treated with Glucose deficiency] results in increased activity of CASP3 protein]] (PMID 31935362)
- 2-(4-morpholinyl)-8-phenyl-4H-1-benzopyran-4-one promotes the reaction [Cadmium Chloride results in increased cleavage of CASP3 protein] (PMID 19233221)
- 2-(4-morpholinyl)-8-phenyl-4H-1-benzopyran-4-one inhibits the reaction [NRG1 protein inhibits the reaction [Doxorubicin results in increased activity of CASP5 protein]] (PMID 19801490)
- 2-(4-morpholinyl)-8-phenyl-4H-1-benzopyran-4-one inhibits the reaction [NRG1 protein inhibits the reaction [Doxorubicin results in increased activity of CASP6 protein]] (PMID 19801490)
- 2-(4-morpholinyl)-8-phenyl-4H-1-benzopyran-4-one inhibits the reaction [soybean oil, phospholipid emulsion inhibits the reaction [Amlodipine results in increased cleavage of CASP8 protein]] (PMID 33030052)
- 2-(4-morpholinyl)-8-phenyl-4H-1-benzopyran-4-one inhibits the reaction [ginsenoside Rg1 inhibits the reaction [Lipopolysaccharides results in increased cleavage of CASP9 protein]] (PMID 34859534)
- 2-(4-morpholinyl)-8-phenyl-4H-1-benzopyran-4-one inhibits the reaction [NRG1 protein inhibits the reaction [Doxorubicin results in increased activity of CASP9 protein]] (PMID 19801490)
- 2-(4-morpholinyl)-8-phenyl-4H-1-benzopyran-4-one inhibits the reaction [[Polyribonucleotides results in decreased expression of MIR141 mRNA] inhibits the reaction [Palmitic Acid results in increased expression of CASP9 protein modified form]] (PMID 34897970)
- 2-(4-morpholinyl)-8-phenyl-4H-1-benzopyran-4-one inhibits the reaction [N(6)-cyclopentyladenosine results in increased expression of CAT protein] (PMID 35901927)
- [Oxygen deficiency co-treated with 2-(4-morpholinyl)-8-phenyl-4H-1-benzopyran-4-one] results in decreased expression of CCNA2 protein (PMID 36940862)
- [Oxygen deficiency co-treated with kaempferol co-treated with 2-(4-morpholinyl)-8-phenyl-4H-1-benzopyran-4-one] results in increased expression of CCNA2 protein (PMID 36940862)
- 2-(4-morpholinyl)-8-phenyl-4H-1-benzopyran-4-one inhibits the reaction [IGF1 protein results in increased expression of CCND1 protein] (PMID 19105244)
- 2-(4-morpholinyl)-8-phenyl-4H-1-benzopyran-4-one inhibits the reaction [[lead acetate results in increased abundance of Lead] which results in increased expression of CCND1 protein] (PMID 18353414)
- 2-(4-morpholinyl)-8-phenyl-4H-1-benzopyran-4-one inhibits the reaction [Oxygen deficiency results in increased expression of CCND1 protein] (PMID 36940862)
- 2-(4-morpholinyl)-8-phenyl-4H-1-benzopyran-4-one inhibits the reaction [Tetrachlorodibenzodioxin results in increased expression of CCND1 protein] (PMID 24231000)
- [kaempferol co-treated with 2-(4-morpholinyl)-8-phenyl-4H-1-benzopyran-4-one] inhibits the reaction [Oxygen deficiency results in increased expression of CCND1 protein] (PMID 36940862)
- 2-(4-morpholinyl)-8-phenyl-4H-1-benzopyran-4-one inhibits the reaction [Oxygen deficiency results in increased expression of CDK2 protein] (PMID 36940862)
- [kaempferol co-treated with 2-(4-morpholinyl)-8-phenyl-4H-1-benzopyran-4-one] inhibits the reaction [Oxygen deficiency results in increased expression of CDK2 protein] (PMID 36940862)
- 2-(4-morpholinyl)-8-phenyl-4H-1-benzopyran-4-one inhibits the reaction [Oxygen deficiency results in increased expression of CDK4 protein] (PMID 36940862)
- [kaempferol co-treated with 2-(4-morpholinyl)-8-phenyl-4H-1-benzopyran-4-one] inhibits the reaction [Oxygen deficiency results in increased expression of CDK4 protein] (PMID 36940862)
- 2-(4-morpholinyl)-8-phenyl-4H-1-benzopyran-4-one inhibits the reaction [CDX2 protein results in increased expression of IL1B mRNA] (PMID 15350541)
- 2-(4-morpholinyl)-8-phenyl-4H-1-benzopyran-4-one inhibits the reaction [CLDN2 protein results in increased expression of IL1B protein] (PMID 15350541)
- 2-(4-morpholinyl)-8-phenyl-4H-1-benzopyran-4-one inhibits the reaction [Hydrogen Sulfide results in decreased expression of CLDN5 protein] (PMID 28741371)
- 2-(4-morpholinyl)-8-phenyl-4H-1-benzopyran-4-one inhibits the reaction [Estradiol results in increased expression of COX1 protein] (PMID 30194976)
- 2-(4-morpholinyl)-8-phenyl-4H-1-benzopyran-4-one inhibits the reaction [Cilomilast promotes the reaction [Nitroprusside results in increased phosphorylation of CREB1 protein]] (PMID 18276108)
- 2-(4-morpholinyl)-8-phenyl-4H-1-benzopyran-4-one inhibits the reaction [Rolipram promotes the reaction [Nitroprusside results in increased phosphorylation of CREB1 protein]] (PMID 18276108)
- 2-(4-morpholinyl)-8-phenyl-4H-1-benzopyran-4-one inhibits the reaction [bisphenol A results in increased expression of and results in increased activity of CYP19A1 protein] (PMID 20096755)
- 2-(4-morpholinyl)-8-phenyl-4H-1-benzopyran-4-one inhibits the reaction [Cadmium results in increased expression of DDIT3 protein] (PMID 27658547)
- 2-(4-morpholinyl)-8-phenyl-4H-1-benzopyran-4-one inhibits the reaction [Resveratrol inhibits the reaction [Cadmium Chloride results in increased expression of DDIT3 protein]] (PMID 31433112)
- 2-(4-morpholinyl)-8-phenyl-4H-1-benzopyran-4-one inhibits the reaction [EDN1 protein results in increased activity of RPS6KB1 protein] (PMID 12411397)
- 2-(4-morpholinyl)-8-phenyl-4H-1-benzopyran-4-one inhibits the reaction [EGF protein results in decreased expression of UCP1 mRNA] (PMID 11742803)
- 2-(4-morpholinyl)-8-phenyl-4H-1-benzopyran-4-one inhibits the reaction [Cadmium results in decreased phosphorylation of EIF2A protein] (PMID 27658547)
- 2-(4-morpholinyl)-8-phenyl-4H-1-benzopyran-4-one inhibits the reaction [lysophosphatidic acid results in increased phosphorylation of EIF4EBP1 protein] (PMID 14769825)
- 2-(4-morpholinyl)-8-phenyl-4H-1-benzopyran-4-one inhibits the reaction [MAP2K1 protein results in increased phosphorylation of EIF4EBP1 protein] (PMID 12411397)
- 2-(4-morpholinyl)-8-phenyl-4H-1-benzopyran-4-one inhibits the reaction [SIRT6 protein affects the phosphorylation of EP300 protein] (PMID 27094368)
- 2-(4-morpholinyl)-8-phenyl-4H-1-benzopyran-4-one inhibits the reaction [EPO protein results in decreased susceptibility to Levodopa] (PMID 21683736)
- 2-(4-morpholinyl)-8-phenyl-4H-1-benzopyran-4-one inhibits the reaction [EPO results in increased phosphorylation of GSK3B protein] (PMID 17952604)
- 2-(4-morpholinyl)-8-phenyl-4H-1-benzopyran-4-one inhibits the reaction [FGF1 protein results in increased expression of POSTN mRNA] (PMID 15121739, 16325820)
